Reaction: Cob(I)yrinate a,c diamide (MNXM741370) [side 1] = Cob(I)yrinate a,c diamide (MNXM741370) [side 2]
Mass and charge balanced. Transport between compartments.
Compounds:
- Cob(I)yrinate a,c diamide (MNXM741370; biggM:co1dam)

The same reaction in each source database:
- BiGG: Cob(I)yrinate a,c diamide [model boundary] = Cob(I)yrinate a,c diamide [extracellular]

Names: EX co1dam

Source identifiers: BiGG EX_co1dam_e
MetaNetX MNXR156727
